Resveratrol (part 1 of 2)
organism not stated, Comparative Toxicogenomics Database, MeSH D000077185

Resveratrol results in decreased activity of protein:
- CHUK, RELA (PMID 24020126)
- MAOA, MAOB (PMID 23499958)
- AHR (PMID 23288144)
- CBR1 (PMID 24064738)
- EDN1 (PMID 21554123)
- EGF (PMID 21942447)
- KCNN4 (PMID 23516517)
- MMP9 (PMID 24894401)
- NQO2 (PMID 17762829)
- NR1I2 (PMID 25341568)
- PRKCD (PMID 14661062)
- PTGS1 (PMID 10594344)
- SIRT1 (PMID 21205922)
- SRC (PMID 11408617)
- STAT3 (PMID 18454317)
- TNF (PMID 17988825)
- XDH (PMID 17260275)

Resveratrol results in decreased susceptibility to protein:
- EDN1 (PMID 18656273)
- EGF (PMID 21071431)
- IFNG (PMID 23661232)
- IGF1 (PMID 18398872)
- IL10 (PMID 23251493)
- IL1B (PMID 18606398)
- IL6 (PMID 23782265)
- INS (PMID 19738051)
- TNF (PMID 20943792)
- VEGFA (PMID 14573751)

Resveratrol results in increased activity of protein:
- ATM (PMID 24933654)
- CFTR (PMID 24147347)
- EGR1 (PMID 15308739)
- ESR1 (PMID 22569348)
- INS (PMID 20980258)
- NOS3 (PMID 23583951)
- SHC1 (PMID 23993977)
- SIRT1 (PMID 17041012)

Resveratrol results in increased expression of mRNA:
- CCND1, FOS, JUN, TNF (PMID 24753227)
- CDKN1A, TGFA (PMID 12594813)
- PTEN (PMID 20729295)
- TNFSF10 (PMID 18454317)

Resveratrol results in decreased expression of protein:
- BCL2L1, CFLAR (PMID 18454317)
- NOS2, PTGS2 (PMID 14982945)
- CYP1A1 (PMID 11597580)
- ESR1 (PMID 12594813)
- IGFBP2 (PMID 23192356)

Resveratrol binds to protein:
- ESR1, ESR2 (PMID 16614383)
- PPARA, PPARG (PMID 24796862)
- G3BP1 (PMID 24998844)
- GAPDH (PMID 24059224)
- NTS (PMID 16249055)

Resveratrol results in decreased expression of mRNA:
- CYP1A1 (PMID 11597580)
- EGR1 (PMID 22197494)
- IL6 (PMID 19373235)
- MIR17HG (PMID 21714127)
- NOX1 (PMID 22857612)
- TGFB1 (PMID 20637737)

Resveratrol affects the expression of mRNA:
- MIR106A, MIR106B, MIR20A, MIR20B (PMID 21714127)
- TNFRSF11B, TNFSF11 (PMID 24066520)

Resveratrol analog binds to protein:
- PPARA, PPARD, PPARG (PMID 24759758)
- ESR1 (PMID 24771768)
- PDE4D (PMID 23871879)

Resveratrol results in increased expression of protein:
- CAV3 (PMID 22569348)
- CDKN1A (PMID 12594813)
- HMOX1 (PMID 21073519)
- TNFSF10 (PMID 18454317)

Resveratrol results in decreased expression of:
- CCL2, NOS2, PTGS2 (PMID 22857612)
- ITGA2B (PMID 23617069)

Resveratrol results in increased expression of:
- GDF15 (PMID 24440808)
- NOS3 (PMID 25550561)
- TP53 (PMID 24998844)

Resveratrol results in increased phosphorylation of protein:
- GSK3B, MAPK1, MAPK3 (PMID 22857612)

Resveratrol affects the expression of:
- MMP1, MMP3, MMP9 (PMID 24066520)

Resveratrol affects the activity of protein:
- ABCC8 (PMID 19095654)
- MPO (PMID 10370867)

Resveratrol affects the localization of protein:
- FOXO1 (PMID 21179458)
- RELA (PMID 24513509)

Resveratrol results in increased activity of protein mutant form:
- FOXO3, FOXO4 (PMID 21179458)

Resveratrol results in decreased ubiquitination of protein:
- IKBKG (PMID 24020126)
- TP53 (PMID 24998844)

Resveratrol results in decreased susceptibility to protein modified form:
- AGT (PMID 12237323)

Resveratrol results in decreased degradation of protein:
- CYP11A1 (PMID 22585829)

Resveratrol results in increased expression of protein mutant form:
- ESR1 (PMID 12594813)

Resveratrol results in increased localization of protein:
- FOXO1 (PMID 15788402)

Resveratrol results in decreased activity of protein mutant form:
- HRAS (PMID 10910059)

Resveratrol affects the susceptibility to protein:
- INS (PMID 18555852)

Resveratrol results in increased susceptibility to protein:
- INS (PMID 21439372)

Resveratrol binds to protein modified form:
- NQO2 (PMID 23953689)

Resveratrol metabolite binds to protein:
- PPARG (PMID 24796862)

Resveratrol analog results in increased activity of protein:
- SIRT1 (PMID 24759758)

Resveratrol results in increased activity of:
- SIRT1 (PMID 21593185)

Resveratrol affects the splicing of mRNA:
- SMN2 (PMID 21819082)

Resveratrol metabolite results in decreased activity of protein:
- TNF (PMID 20527891)

Interactions in context:
- Resveratrol inhibits the reaction [ABCB1 protein results in increased transport of Methotrexate] (PMID 27377006)
- Resveratrol inhibits the reaction [ABCC2 protein results in increased transport of Methotrexate] (PMID 27377006)
- Resveratrol inhibits the reaction [AGT protein modified form results in increased expression of ICAM1 protein] (PMID 20709957)
- Resveratrol inhibits the reaction [AGT protein modified form results in increased expression of IL6 mRNA] (PMID 19373235)
- Resveratrol inhibits the reaction [AGT protein modified form results in increased expression of ITGAM protein] (PMID 20709957)
- Resveratrol inhibits the reaction [AGT protein modified form results in increased expression of Reactive Oxygen Species] (PMID 23428596)
- Resveratrol inhibits the reaction [AGT protein modified form results in increased expression of VCAM1 protein] (PMID 20709957)
- Resveratrol inhibits the reaction [AGT protein modified form results in increased phosphorylation of RELA protein] (PMID 20709957)
- Resveratrol inhibits the reaction [AGT protein modified form results in increased secretion of CCL2 protein] (PMID 20709957)
- Resveratrol inhibits the reaction [AGT protein modified form results in increased secretion of CCL3 protein] (PMID 20709957)
- Resveratrol inhibits the reaction [AGT protein modified form results in increased secretion of CCL5 protein] (PMID 20709957)
- Resveratrol inhibits the reaction [AGT protein modified form results in increased secretion of CXCL8 protein] (PMID 20709957)
- Resveratrol inhibits the reaction [AGT protein modified form results in increased secretion of FLT1 protein] (PMID 22197494)
- Resveratrol inhibits the reaction [AGT protein modified form results in increased secretion of IL6 protein] (PMID 19373235)
- [Resveratrol results in increased activity of SIRT1 protein] which results in decreased expression of AGTR1 (PMID 18420994)
- Resveratrol binds to and results in decreased activity of AHR protein (PMID 11018766, 16359657, 17959153)
- Resveratrol inhibits the reaction [Tetrachlorodibenzodioxin results in increased activity of AHR protein] (PMID 14646185)
- Resveratrol inhibits the reaction [INS protein results in increased phosphorylation of AKT1 protein] (PMID 19738051)
- Resveratrol inhibits the reaction [INS protein results in increased phosphorylation of AKT2 protein] (PMID 19738051)
- Resveratrol inhibits the reaction [ALB protein modified form results in increased expression of CXCL8 mRNA] (PMID 19733855)
- Resveratrol inhibits the reaction [[APP protein modified form co-treated with IL1B protein] results in increased expression of MIR146A mRNA] (PMID 22138609)
- Resveratrol inhibits the reaction [[APP protein modified form co-treated with IL1B protein] results in increased expression of [NFKB1 protein binds to NFKB1 protein]] (PMID 22138609)
- Resveratrol inhibits the reaction [[APP protein modified form co-treated with IL1B protein] results in increased expression of [RELA protein binds to NFKB1 protein]] (PMID 22138609)
- Resveratrol inhibits the reaction [[Oxygen deficiency co-treated with Glucose deficiency] results in increased expression of BAX protein] (PMID 24840287)
- Resveratrol promotes the reaction [TNFSF10 protein results in increased expression of BAX protein] (PMID 21209944)
- TNFSF10 protein promotes the reaction [Resveratrol results in increased expression of BAX protein] (PMID 21209944)
- [Resveratrol co-treated with Curcumin] inhibits the reaction [IL1B protein results in decreased expression of BCL2 protein] (PMID 19889203)
- Resveratrol inhibits the reaction [[Oxygen deficiency co-treated with Glucose deficiency] results in decreased expression of BCL2 protein] (PMID 24840287)
- Resveratrol promotes the reaction [TNFSF10 protein results in decreased expression of BCL2 protein] (PMID 21209944)
- TNFSF10 protein promotes the reaction [Resveratrol results in decreased expression of BCL2 protein] (PMID 21209944)
- [Resveratrol co-treated with Curcumin] inhibits the reaction [IL1B protein results in decreased expression of BCL2L1 protein] (PMID 19889203)
- [Resveratrol co-treated with Curcumin] inhibits the reaction [IL1B protein results in increased expression of CASP3 protein modified form] (PMID 19889203)
- Resveratrol inhibits the reaction [Cadmium results in increased activity of CASP3 protein] (PMID 26146868)
- Resveratrol inhibits the reaction [IL1B protein results in increased activity of CASP3 protein] (PMID 18606398)
- Resveratrol inhibits the reaction [IL1B protein results in increased cleavage of CASP3 protein] (PMID 22936809)
- Resveratrol inhibits the reaction [[Oxygen deficiency co-treated with Glucose deficiency] results in increased activity of CASP3 protein] (PMID 24840287)
- PRKAA2 protein affects the reaction [Resveratrol promotes the reaction [FOXO1 protein results in increased expression of CAT mRNA]] (PMID 25065674)
- PRKAA2 protein affects the reaction [Resveratrol results in increased expression of CAT mRNA] (PMID 25065674)
- Resveratrol inhibits the reaction [Glucose results in increased expression of CAV1 mRNA] (PMID 22983702)
- CAV3 protein affects the reaction [Resveratrol affects the localization of SLC2A4 protein] (PMID 22569348)
- CAV3 protein affects the reaction [Resveratrol results in increased uptake of Glucose] (PMID 22569348)
- [Resveratrol results in increased activity of ESR1 protein] which results in increased expression of CAV3 protein (PMID 22569348)
- [[Resveratrol results in increased activity of ESR1 protein] which results in increased expression of CAV3 protein] which affects the localization of SLC2A4 protein (PMID 22569348)
- [Resveratrol results in increased expression of CAV3 protein] which affects the localization of SLC2A4 protein (PMID 22569348)
- Resveratrol inhibits the reaction [CXCL8 protein results in increased secretion of CCL2 protein] (PMID 23661232)
- Resveratrol inhibits the reaction [EGFR protein affects the expression of CCL2 mRNA] (PMID 21967610)
- Resveratrol inhibits the reaction [EGFR protein affects the expression of CCL2 protein] (PMID 21967610)
- Resveratrol inhibits the reaction [IFNG protein results in increased secretion of CCL2 protein] (PMID 23661232)
- Resveratrol inhibits the reaction [IL6 protein results in increased secretion of CCL2 protein] (PMID 23661232)
- Resveratrol inhibits the reaction [leptomycin B inhibits the reaction [TGFA protein results in decreased secretion of CCL2 protein]] (PMID 21967610)
- Resveratrol inhibits the reaction [TNF protein results in increased expression of CCL2 mRNA] (PMID 10910059, 18291098, 20943792)
- Resveratrol inhibits the reaction [TNF protein results in increased secretion of CCL2 protein] (PMID 18291098, 20943792)
- Resveratrol promotes the reaction [TNFSF10 protein results in decreased expression of CCND1 protein] (PMID 21209944)
- TNFSF10 protein promotes the reaction [Resveratrol results in decreased expression of CCND1 protein] (PMID 21209944)
- Resveratrol inhibits the reaction [IFNG protein results in increased expression of CD14 protein] (PMID 15135313)
- Resveratrol inhibits the reaction [IFNG protein results in increased expression of CD80 protein] (PMID 15135313)
- Resveratrol inhibits the reaction [IFNG protein results in increased expression of CD86 protein] (PMID 15135313)
- CDC42 protein affects the susceptibility to Resveratrol (PMID 15217905)
- CDC42 protein mutant form inhibits the reaction [Resveratrol results in increased expression of FASLG] (PMID 15217905)
- CDC42 protein mutant form results in decreased susceptibility to Resveratrol (PMID 15217905)
- Resveratrol inhibits the reaction [EGF protein results in decreased expression of CDH1 mRNA] (PMID 21794976)
- Resveratrol inhibits the reaction [EGF protein results in increased expression of CDH2 mRNA] (PMID 21794976)
- Resveratrol inhibits the reaction [VEGFA protein results in increased phosphorylation of CDH5 protein] (PMID 14573751)
- SRC protein mutant form inhibits the reaction [Resveratrol inhibits the reaction [VEGFA protein results in increased phosphorylation of CDH5 protein]] (PMID 14573751)
- CDK1 protein mutant form results in decreased susceptibility to Resveratrol (PMID 15975956)
- [EGR1 protein binds to CDKN1A promoter] affects the reaction [Resveratrol results in increased expression of CDKN1A mRNA] (PMID 12690110, 12690110)
- TNFSF10 protein promotes the reaction [Resveratrol results in increased expression of CDKN1B protein] (PMID 21209944)
- Resveratrol inhibits the reaction [EGF protein results in increased expression of CFL1 mRNA] (PMID 21794976)
- 3-((3-trifluoromethyl)phenyl)-5-((3-carboxyphenyl)methylene)-2-thioxo-4-thiazolidinone inhibits the reaction [Resveratrol results in increased activity of CFTR protein] (PMID 24147347)
- Resveratrol inhibits the reaction [IL1B protein results in increased activity of CHUK protein] (PMID 24962570)
- [Resveratrol co-treated with Curcumin] inhibits the reaction [IL1B protein results in decreased expression of COL2A1 protein] (PMID 19889203)
- Resveratrol inhibits the reaction [IL1B protein results in decreased expression of COL2A1 protein] (PMID 19889203)
- Resveratrol inhibits the reaction [IL1B protein results in decreased expression of COL3A1 protein] (PMID 22936809)
- [Resveratrol results in increased activity of SIRT1 protein] inhibits the reaction [Colforsin results in increased expression of CRTC2 protein modified form] (PMID 18849969)
- Resveratrol inhibits the reaction [VEGFA protein results in increased phosphorylation of CTNNB1 protein] (PMID 14573751)
- CUL5 protein results in increased susceptibility to Resveratrol (PMID 20949323)
- Resveratrol inhibits the reaction [EGFR protein affects the expression of CXCL10 mRNA] (PMID 21967610)
- Resveratrol inhibits the reaction [EGFR protein affects the expression of CXCL10 protein] (PMID 21967610)
- Resveratrol inhibits the reaction [IFNG protein results in increased expression of CXCL10 mRNA] (PMID 21189227)
- PD168393 inhibits the reaction [[TGFA protein co-treated with Resveratrol] results in increased expression of CXCL8 mRNA] (PMID 21967610)
- PD168393 inhibits the reaction [[TGFA protein co-treated with Resveratrol] results in increased secretion of CXCL8 protein] (PMID 21967610)
- Resveratrol inhibits the reaction [leptomycin B promotes the reaction [TGFA protein results in increased secretion of CXCL8 protein]] (PMID 21967610)
- Resveratrol inhibits the reaction [TNF protein results in increased expression of CXCL8 mRNA] (PMID 20943792)
- Resveratrol inhibits the reaction [TNF protein results in increased secretion of CXCL8 protein] (PMID 20943792)
- Resveratrol promotes the reaction [[TGFA protein co-treated with IFNG protein] results in increased expression of and results in increased secretion of CXCL8 protein] (PMID 21967610)
- Resveratrol promotes the reaction [[TGFA protein co-treated with IFNG protein] results in increased expression of CXCL8 mRNA] (PMID 21967610)
- Resveratrol promotes the reaction [TGFA protein results in increased expression of CXCL8 mRNA] (PMID 21967610)
- Resveratrol promotes the reaction [TGFA protein results in increased expression of CXCL8 protein] (PMID 21967610)
- Resveratrol promotes the reaction [TNF protein results in increased expression of CXCL8 mRNA] (PMID 23527233)
- Resveratrol promotes the reaction [TNF protein results in increased secretion of CXCL8 protein] (PMID 23527233)
- [TGFA protein co-treated with Resveratrol] results in increased expression of CXCL8 mRNA (PMID 21967610)
- [TGFA protein co-treated with Resveratrol] results in increased secretion of CXCL8 protein (PMID 21967610)
- TNF protein promotes the reaction [Resveratrol results in increased secretion of CXCL8 protein] (PMID 23527233)
- Resveratrol inhibits the reaction [IFNG protein results in increased expression of CXCL9 mRNA] (PMID 21189227)
- [Resveratrol results in decreased acetylation of CYP11A1 protein] which results in increased chemical synthesis of Hydrocortisone (PMID 22585829)
- DUSP1 protein affects the susceptibility to Resveratrol (PMID 24753227)
- Resveratrol inhibits the reaction [Dietary Carbohydrates results in decreased susceptibility to EDN1 protein] (PMID 23872130)
- Resveratrol inhibits the reaction [Plant Preparations results in decreased susceptibility to EDN1 protein] (PMID 23872130)
- Resveratrol inhibits the reaction [INS protein results in increased expression of EEF1A2 protein] (PMID 19738051)
- Resveratrol inhibits the reaction [EGF protein results in increased expression of and results in increased phosphorylation of EGFR protein] (PMID 21942447)
- Resveratrol inhibits the reaction [EGF protein results in increased expression of and results in increased secretion of MMP9 protein] (PMID 21942447)
- Resveratrol inhibits the reaction [EGF protein results in increased expression of LIMA1 mRNA] (PMID 21794976)
- Resveratrol inhibits the reaction [EGF protein results in increased expression of MED28 protein] (PMID 21942447)
- Resveratrol inhibits the reaction [EGF protein results in increased expression of SNAI1 mRNA] (PMID 21794976)
- Resveratrol inhibits the reaction [EGF protein results in increased expression of SSH1 mRNA] (PMID 21794976)
- Resveratrol inhibits the reaction [EGF protein results in increased expression of SSH2 mRNA] (PMID 21794976)
- Resveratrol inhibits the reaction [EGF protein results in increased expression of TAGLN mRNA] (PMID 21794976)
- Resveratrol inhibits the reaction [EGF protein results in increased expression of VIM mRNA] (PMID 21794976)
- Resveratrol inhibits the reaction [EGF protein results in increased expression of ZEB1 mRNA] (PMID 21794976)
- Resveratrol inhibits the reaction [EGF protein results in increased expression of ZEB2 mRNA] (PMID 21794976)
- [leptomycin B co-treated with TGFA protein co-treated with Resveratrol] affects the localization of EGFR protein modified form (PMID 21967610)
- PD168393 inhibits the reaction [[Resveratrol co-treated with TNF protein] results in increased phosphorylation of EGFR protein] (PMID 23527233)
- [Resveratrol co-treated with TNF protein] results in increased phosphorylation of EGFR protein (PMID 23527233)
- Resveratrol inhibits the reaction [INS protein results in increased phosphorylation of EIF4EBP1 protein] (PMID 20851890)
- ELK1 protein affects the susceptibility to Resveratrol (PMID 24753227)
- benzyloxycarbonylleucyl-leucyl-leucine aldehyde inhibits the reaction [Resveratrol results in decreased expression of EP300 protein] (PMID 23297412)
- MAP2K6 protein mutant form inhibits the reaction [Pemetrexed inhibits the reaction [Resveratrol results in increased expression of ERCC1 protein]] (PMID 23912706)
- Fulvestrant inhibits the reaction [Resveratrol results in increased expression of ESR1 protein mutant form] (PMID 12594813)
- Resveratrol binds to and affects the folding of ESR1 protein (PMID 24771768)
- Resveratrol binds to and results in increased activity of ESR1 protein (PMID 12594813)
- Resveratrol inhibits the reaction [ESR1 protein binds to NCOA1 protein] (PMID 24771768)
- Resveratrol inhibits the reaction [ESR1 protein binds to NCOA3 protein] (PMID 24771768)
- Resveratrol promotes the reaction [ESR1 protein binds to ESR1 protein] (PMID 34848279)
- Resveratrol promotes the reaction [ESR1 protein binds to GREB1 gene] (PMID 24771768)
- Resveratrol promotes the reaction [ESR1 protein binds to NCOA2 protein] (PMID 24771768)
- MAP3K5 protein promotes the reaction [Resveratrol results in increased expression of FASLG] (PMID 15217905)
- MAPK8 protein affects the reaction [Resveratrol results in increased expression of FASLG protein] (PMID 15217905)
- [FLT1 protein results in decreased activity of VEGFA protein] inhibits the reaction [Resveratrol results in increased expression of KDR protein modified form] (PMID 22314268)
- [FLT1 protein results in decreased activity of VEGFA protein] inhibits the reaction [Resveratrol results in increased secretion of MMP2 protein] (PMID 22314268)
- [FLT1 protein results in decreased activity of VEGFA protein] inhibits the reaction [Resveratrol results in increased secretion of MMP9 protein] (PMID 22314268)
- [FLT1 protein results in decreased activity of VEGFA protein] which results in decreased susceptibility to Resveratrol (PMID 22314268)
- Resveratrol inhibits the reaction [IFNG protein results in increased secretion of FLT1 protein] (PMID 22197494)
- Resveratrol inhibits the reaction [TNF protein results in increased secretion of FLT1 protein] (PMID 22197494)
- Resveratrol inhibits the reaction [VEGFA protein results in increased secretion of FLT1 protein] (PMID 22197494)
- [Resveratrol co-treated with TNF protein] results in increased activity of FOS protein (PMID 23527233)
- Resveratrol inhibits the reaction [Tetradecanoylphorbol Acetate results in increased expression of FOS mRNA] (PMID 10370867)
- FOXO1 protein affects the reaction [Resveratrol results in increased expression of TNFSF10 protein] (PMID 21179458)
- FOXO1 protein affects the susceptibility to Resveratrol (PMID 21179458)
- Niacinamide inhibits the reaction [Resveratrol results in increased localization of FOXO1 protein] (PMID 15788402)
- PRKAA2 protein affects the reaction [dorsomorphin inhibits the reaction [Resveratrol affects the localization of FOXO1 protein]] (PMID 25065674)
- PRKAA2 protein affects the reaction [Resveratrol promotes the reaction [FOXO1 protein results in increased expression of SOD2 mRNA]] (PMID 25065674)
- PRKAA2 protein affects the reaction [Resveratrol results in decreased ubiquitination of FOXO1 protein] (PMID 25065674)
- Resveratrol affects the localization of and results in increased activity of FOXO1 protein mutant form (PMID 21179458)
- [Resveratrol co-treated with Hydrogen Peroxide] results in increased localization of FOXO1 protein (PMID 15788402)
- FOXO3 protein affects the reaction [Resveratrol results in increased expression of TNFSF10 protein] (PMID 21179458)
- FOXO3 protein affects the susceptibility to Resveratrol (PMID 21179458)
- FOXO4 protein affects the reaction [Resveratrol results in increased expression of TNFSF10 protein] (PMID 21179458)
- FOXO4 protein affects the susceptibility to Resveratrol (PMID 21179458)
- G3BP1 protein affects the reaction [Resveratrol results in increased expression of TP53] (PMID 24998844)
- [Resveratrol binds to G3BP1 protein] inhibits the reaction [G3BP1 protein binds to USP10 protein] (PMID 24998844)
- KEAP1 protein inhibits the reaction [Resveratrol results in increased expression of GCLC mRNA] (PMID 20418481)
- Resveratrol promotes the reaction [NCOA2 protein binds to GREB1 gene] (PMID 24771768)
- HIF1A protein promotes the reaction [Resveratrol results in decreased expression of VEGFA mRNA] (PMID 15297429)
- Resveratrol affects the reaction [Reactive Oxygen Species results in increased activity of HIF1A protein] (PMID 24221993)
- HMOX1 protein affects the reaction [[Melatonin co-treated with Resveratrol] results in decreased susceptibility to Hydrogen Peroxide] (PMID 21073519)
- KEAP1 protein inhibits the reaction [Resveratrol results in increased expression of HMOX1 mRNA] (PMID 20418481)
- [Melatonin co-treated with Resveratrol] results in decreased ubiquitination of HMOX1 protein (PMID 21073519)
- Melatonin promotes the reaction [Resveratrol results in increased expression of HMOX1 protein] (PMID 21073519)
- Resveratrol inhibits the reaction [Lipopolysaccharides results in increased expression of IFNB1 mRNA] (PMID 21612158)
- Resveratrol inhibits the reaction [[IFNG protein co-treated with IL1B protein] results in decreased activity of SIRT1 protein] (PMID 19008341)
- Resveratrol inhibits the reaction [IFNG protein promotes the reaction [Lipopolysaccharides results in increased secretion of IL12B protein]] (PMID 15135313)
- Resveratrol inhibits the reaction [IFNG protein promotes the reaction [Lipopolysaccharides results in increased secretion of [IL12B protein co-treated with IL12A protein]]] (PMID 15135313)
- Resveratrol inhibits the reaction [IFNG protein promotes the reaction [Lipopolysaccharides results in increased secretion of IL1B protein]] (PMID 15135313)
- Resveratrol inhibits the reaction [IFNG protein promotes the reaction [Lipopolysaccharides results in increased secretion of IL6 protein]] (PMID 15135313)
- Resveratrol inhibits the reaction [IFNG protein promotes the reaction [Lipopolysaccharides results in increased secretion of TNF protein]] (PMID 15135313)
- Resveratrol inhibits the reaction [IFNG protein results in increased activity of and results in increased phosphorylation of STAT1 protein] (PMID 21189227)
- Resveratrol inhibits the reaction [IFNG protein results in increased activity of JAK2 protein] (PMID 21189227)
- Resveratrol inhibits the reaction [IFNG protein results in increased chemical synthesis of Nitric Oxide] (PMID 21189227)
- Resveratrol inhibits the reaction [IFNG protein results in increased expression of NOS2 mRNA] (PMID 21189227)
- Resveratrol inhibits the reaction [IFNG protein results in increased expression of NOS2 protein] (PMID 21189227)
- Resveratrol inhibits the reaction [IFNG protein results in increased phosphorylation of MAPK1 protein] (PMID 23661232)
- Resveratrol inhibits the reaction [IFNG protein results in increased phosphorylation of MAPK3 protein] (PMID 23661232)
- Resveratrol inhibits the reaction [[Lipopolysaccharides co-treated with IFNG protein] results in increased abundance of Dinoprostone] (PMID 14982945)
- Resveratrol inhibits the reaction [[TGFA protein co-treated with IFNG protein] results in increased phosphorylation of RELA protein] (PMID 21967610)
- Resveratrol inhibits the reaction [[TNF protein co-treated with IFNG protein co-treated with IL1B protein] results in increased expression of VEGFA mRNA] (PMID 24729934)
- Resveratrol inhibits the reaction [[TNF protein co-treated with IFNG protein co-treated with IL1B protein] results in increased expression of VEGFC mRNA] (PMID 24729934)
- Resveratrol inhibits the reaction [[TNF protein co-treated with IFNG protein co-treated with IL1B protein] results in increased secretion of VEGFA protein] (PMID 24729934)
- Resveratrol inhibits the reaction [[TNF protein co-treated with IFNG protein co-treated with IL1B protein] results in increased secretion of VEGFC protein] (PMID 24729934)
- [Resveratrol results in increased activity of SIRT1 protein] inhibits the reaction [[IFNG protein co-treated with IL1B protein] results in increased abundance of Nitrites] (PMID 19008341)
- [Resveratrol results in increased activity of SIRT1 protein] inhibits the reaction [[IFNG protein co-treated with IL1B protein] results in increased acetylation of RELA protein] (PMID 19008341)
- [Resveratrol results in increased activity of SIRT1 protein] inhibits the reaction [[IFNG protein co-treated with IL1B protein] results in increased expression of NOS2 mRNA] (PMID 19008341)
- [Resveratrol results in increased activity of SIRT1 protein] inhibits the reaction [[IFNG protein co-treated with IL1B protein] results in increased expression of NOS2 protein] (PMID 19008341)
- [Resveratrol results in increased activity of SIRT1 protein] results in decreased susceptibility to [IFNG protein co-treated with IL1B protein] (PMID 19008341)
- Resveratrol inhibits the reaction [IGF1 protein results in increased activity of MMP2 protein] (PMID 18398872)
- [Curcumin co-treated with Resveratrol] inhibits the reaction [IL1B protein affects the localization of and results in increased activity of RELA protein modified form] (PMID 19889203)
- [Curcumin co-treated with Resveratrol] inhibits the reaction [IL1B protein results in decreased expression of SOX9 protein] (PMID 19889203)
- Curcumin promotes the reaction [Resveratrol results in decreased susceptibility to IL1B protein] (PMID 19889203)
- [Resveratrol co-treated with Curcumin] inhibits the reaction [IL1B protein results in decreased expression of TRAF1 protein] (PMID 19889203)
- [Resveratrol co-treated with Curcumin] inhibits the reaction [IL1B protein results in increased expression of MMP3 protein] (PMID 19889203)
- [Resveratrol co-treated with Curcumin] inhibits the reaction [IL1B protein results in increased expression of MMP9 protein] (PMID 19889203)
- [Resveratrol co-treated with Curcumin] inhibits the reaction [IL1B protein results in increased expression of PTGS2 protein] (PMID 19889203)
- [Resveratrol co-treated with Curcumin] inhibits the reaction [IL1B protein results in increased expression of VEGFA protein] (PMID 19889203)
- [Resveratrol co-treated with IL1B protein] promotes the reaction [SIRT1 protein binds to SCX protein] (PMID 22936809)
- [Resveratrol co-treated with IL1B protein] results in increased ubiquitination of NFKBIA protein (PMID 18606398)
- Resveratrol inhibits the reaction [IL1B protein affects the localization of NCF2 protein] (PMID 19375465)
- Resveratrol inhibits the reaction [IL1B protein affects the localization of RELA protein] (PMID 18606398, 24758933)
